# HOXC10 (homeobox C10)

Organism: Homo sapiens
Source: TRRUST v2
Content: regulatory links found by sentence-based text mining and checked by hand

Repressed targets (1):
- HOXB8 (homeobox B8): PMID 18534812
